MNXR181535: alcohol dehydrogenase [NAD(P)+]

Reaction: NADH + decanal = neral + NAD(+)
Not balanced or not checked.
Compounds:
- NADH (MNXM10; chebi:57945), C21H27N7O14P2, charge -2, SMILES NC(=O)C1=CN([C@@H]2O[C@H](COP(=O)([O-])OP(=O)([O-])OC[C@H]3O[C@@H](N4C=NC5=C4N=CN=C5N)[C@H](O)[C@@H]3O)[C@@H](O)[C@H]2O)C=CC1
- decanal (MNXM7260; chebi:31457), C10H20O, charge 0, SMILES CCCCCCCCCC=O
- neral (MNXM1368414; chebi:29020), C10H16O, charge 0, SMILES CC(C)=CCC/C(C)=C\C=O
- NAD(+) (MNXM8; chebi:57540), C21H26N7O14P2, charge -1, SMILES NC(=O)C1=CC=C[N+]([C@@H]2O[C@H](COP(=O)([O-])OP(=O)([O-])OC[C@H]3O[C@@H](N4C=NC5=C4N=CN=C5N)[C@H](O)[C@@H]3O)[C@@H](O)[C@H]2O)=C1
EC numbers: 1.1.1.71 (alcohol dehydrogenase [NAD(P)(+)])

The same reaction in each source database:
- ModelSEED rxn36209 (alcohol dehydrogenase [NAD(P)+]; ALCOHOL-DEHYDROGENASE-NADP+-RXN.c.metaexp.CPD-8490_CPD-9762_NAD_NADH; alcohol dehydrogenase [NAD(P)]; alcohol:NAD(P)+ oxidoreductase; aldehyde reductase (NADPH/NADH); retinal reductase): NAD + 5 H+ + Neral = NADH + Decanal
